Hepatitis C (SBML model, repository biomodels-net/path2models)

Organism: Homo sapiens
Annotated as: KEGG hsa05160

Model of “Hepatitis C” in “Homo sapiens (human)”
Hepatitis C virus (HCV) is a major cause of chronic liver disease. The HCV employ several strategies to perturb host cell immunity. After invasion, HCV RNA genome functions directly as an mRNA in the cytoplasm of the host cell and forms membrane-associated replication complexes along with non-structural proteins. Viral RNA can trigger the RIG-I pathway and interferon production during this process. Translated HCV protein products regulate immune response to inhibit the action of interferon. HCV core and NS5A proteins appear to be the most important molecules with regulatory functions that modulate transcription, cellular proliferation, and apoptosis.
Original Entry
KGML comment: “Creation date: Nov 10, 2010 15:55:16 +0900 (JST)”
KGML version was: 0.71

Compartments: Hepatitis C (size 1)

Species
- DDX58: symbol qual_DDX58; KEGG hsa:23586; GeneID 23586; OMIM:609631; Ensembl ENSG00000107201; UniProt O95786 RIGI; hgnc HGNC:19102; EC 3.6.4.13; EC 3.6.3.14. Original Kegg Entry Description for “DDX58, DKFZp434J1111, DKFZp686N19181, FLJ13599, RIG-I”: DEAD (Asp-Glu-Ala-Asp) box polypeptide 58 (EC:3.6.4.13)
- MAVS: symbol qual_MAVS; KEGG hsa:57506; GeneID 57506; OMIM:609676; Ensembl ENSG00000088888; UniProt Q7Z434 MAVS; UniProt F5H6C8 MAVS; hgnc HGNC:29233. Original Kegg Entry Description for “MAVS, CARDIF, DKFZp547C224, DKFZp666M015, FLJ27482, FLJ31698, FLJ35386, FLJ38051, FLJ41962, IPS-1, IPS1, KIAA1271, MGC3260, VISA”: mitochondrial antiviral signaling protein
- TRAF3: symbol qual_TRAF3; KEGG hsa:7187; GeneID 7187; OMIM:601896; Ensembl ENSG00000131323; UniProt Q13114 TRAF3; UniProt A6NHG8; hgnc HGNC:12033. Original Kegg Entry Description for “TRAF3, CAP-1, CD40bp, CRAF1, LAP1”: TNF receptor-associated factor 3
- TBK1: symbol qual_TBK1; KEGG hsa:29110; GeneID 29110; OMIM:604834; Ensembl ENSG00000183735; UniProt Q9UHD2 TBK1; hgnc HGNC:11584; EC 2.7.11.10; EC 2.7.11.1. Original Kegg Entry Description for “TBK1, FLJ11330, NAK, T2K”: TANK-binding kinase 1 (EC:2.7.11.1)
- IKBKE: symbol qual_IKBKE; KEGG hsa:9641; GeneID 9641; OMIM:605048; Ensembl ENSG00000143466; UniProt Q14164 IKBKE; UniProt Q3B754 IKBKE; hgnc HGNC:14552; EC 2.7.11.10. Original Kegg Entry Description for “IKBKE, IKK-E, IKK-i, IKKE, IKKI, KIAA0151, MGC125294, MGC125295, MGC125297”: inhibitor of kappa light polypeptide gene enhancer in B-cells, kinase epsilon (EC:2.7.11.10)
- IRF: symbol qual_IRF; KEGG hsa:3661; KEGG hsa:3665; GeneID 3661; GeneID 3665; OMIM:603734; OMIM:605047; Ensembl ENSG00000126456; Ensembl ENSG00000185507. Original Kegg Entry Description for “IRF3”: interferon regulatory factor 3 Description for “IRF7, IRF-7H, IRF7A”: interferon regulatory factor 7
- RELA: symbol qual_RELA; KEGG hsa:4790; KEGG hsa:5970; GeneID 4790; GeneID 5970; OMIM:164011; OMIM:164014; Ensembl ENSG00000109320; Ensembl ENSG00000173039. Original Kegg Entry Description for “NFKB1, DKFZp686C01211, EBP-1, KBF1, MGC54151, NF-kappa-B, NF-kappaB, NFKB-p105, NFKB-p50, NFkappaB, p105, p50”: nuclear factor of kappa light polypeptide gene enhancer in B-cells 1 Description for “RELA, MGC131774, NFKB3, p65”: v-rel reticuloendotheliosis viral oncogene homolog A (avian)
- TLR3: symbol qual_TLR3; KEGG hsa:7098; GeneID 7098; OMIM:603029; Ensembl ENSG00000164342; UniProt O15455 TLR3; UniProt E6Y0F1 TLR3; hgnc HGNC:11849. Original Kegg Entry Description for “TLR3, CD283”: toll-like receptor 3
- TICAM1: symbol qual_TICAM1; KEGG hsa:148022; GeneID 148022; OMIM:607601; Ensembl ENSG00000127666; UniProt Q8IUC6 TICAM1; hgnc HGNC:18348. Original Kegg Entry Description for “TICAM1, MGC35334, PRVTIRB, TICAM-1, TRIF”: toll-like receptor adaptor molecule 1
- NFKBIA: symbol qual_NFKBIA; KEGG hsa:4792; GeneID 4792; OMIM:164008; Ensembl ENSG00000100906; UniProt P25963 NFKBIA; hgnc HGNC:7797. Original Kegg Entry Description for “NFKBIA, IKBA, MAD-3, NFKBI”: nuclear factor of kappa light polypeptide gene enhancer in B-cells inhibitor, alpha
- IKBKG: symbol qual_IKBKG; KEGG hsa:8517; GeneID 8517; OMIM:300248; Ensembl ENSG00000073009; UniProt Q9Y6K9 IKBKG; hgnc HGNC:5961. Original Kegg Entry Description for “IKBKG, AMCBX1, FIP-3, FIP3, Fip3p, IKK-gamma, IP, IP1, IP2, IPD2, NEMO”: inhibitor of kappa light polypeptide gene enhancer in B-cells, kinase gamma
- CHUK: symbol qual_CHUK; KEGG hsa:1147; GeneID 1147; OMIM:600664; Ensembl ENSG00000213341; UniProt O15111 CHUK; hgnc HGNC:1974; EC 2.7.11.10. Original Kegg Entry Description for “CHUK, IKBKA, IKK-alpha, IKK1, IKKA, NFKBIKA, TCF16”: conserved helix-loop-helix ubiquitous kinase
- IKBKB: symbol qual_IKBKB; KEGG hsa:3551; GeneID 3551; OMIM:603258; Ensembl ENSG00000104365; UniProt O14920 IKBKB; UniProt B4E0U4 IKBKB; hgnc HGNC:5960; EC 2.7.11.10. Original Kegg Entry Description for “IKBKB, FLJ33771, FLJ36218, FLJ38368, FLJ40509, IKK-beta, IKK2, IKKB, MGC131801, NFKBIKB”: inhibitor of kappa light polypeptide gene enhancer in B-cells, kinase beta (EC:2.7.11.10)
- TRAF6: symbol qual_TRAF6; KEGG hsa:7189; GeneID 7189; OMIM:602355; Ensembl ENSG00000175104; UniProt Q9Y4K3 TRAF6; hgnc HGNC:12036. Original Kegg Entry Description for “TRAF6, MGC:3310, RNF85”: TNF receptor-associated factor 6
- RIPK1: symbol qual_RIPK1; KEGG hsa:8737; GeneID 8737; OMIM:603453; Ensembl ENSG00000137275; UniProt Q13546 RIPK1; hgnc HGNC:10019; EC 2.7.11.1. Original Kegg Entry Description for “RIPK1, FLJ39204, RIP, RIP1”: receptor (TNFRSF)-interacting serine-threonine kinase 1 (EC:2.7.11.1)
- IFNB1: symbol qual_IFNB1; KEGG hsa:3456; GeneID 3456; OMIM:147640; Ensembl ENSG00000171855; UniProt P01574 IFNB1; UniProt Q5VWC9 IFNB1; hgnc HGNC:5434. Original Kegg Entry Description for “IFNB1, IFB, IFF, IFNB, MGC96956”: interferon, beta 1, fibroblast
- IFN: symbol qual_IFN; KEGG hsa:3439; KEGG hsa:3440; KEGG hsa:3441; KEGG hsa:3442; KEGG hsa:3443; KEGG hsa:3444; KEGG hsa:3445; KEGG hsa:3446. Original Kegg Entry Description for “IFNA1, IFL, IFN, IFN-ALPHA, IFN-alphaD, IFNA13, IFNA@, MGC138207, MGC138505, MGC138507”: interferon, alpha 1 Description for “IFNA2, IFN-alphaA, IFNA, INFA2, MGC125764, MGC125765”: interferon, alpha 2 Description for “IFNA4, IFN-alpha4a, INFA4, MGC142200”: interferon, alpha 4 Description for “IFNA5, IFN-alphaG, INFA5”: interferon, alpha 5 Description for “IFNA6, IFN-alphaK”: interferon, alpha 6 Description for “IFNA7, IFN-alphaJ, IFNA-J”: interferon, alpha 7 Description for “IFNA8, IFN-alphaB”: interferon, alpha 8 Description for “IFNA10, IFN-alphaC, MGC119
- IFNAR1: symbol qual_IFNAR1; KEGG hsa:3454; GeneID 3454; OMIM:107450; Ensembl ENSG00000142166; UniProt P17181 IFNAR1; hgnc HGNC:5432. Original Kegg Entry Description for “IFNAR1, AVP, IFN-alpha-REC, IFNAR, IFNBR, IFRC”: interferon (alpha, beta and omega) receptor 1
- IFNAR2: symbol qual_IFNAR2; KEGG hsa:3455; GeneID 3455; OMIM:602376; Ensembl ENSG00000159110; UniProt P48551 IFNAR2; UniProt Q9BUA0; hgnc HGNC:5433. Original Kegg Entry Description for “IFNAR2, IFN-R, IFN-alpha-REC, IFNABR, IFNARB”: interferon (alpha, beta and omega) receptor 2
- TYK2: symbol qual_TYK2; KEGG hsa:3716; KEGG hsa:7297; GeneID 3716; GeneID 7297; OMIM:147795; OMIM:176941; Ensembl ENSG00000162434; Ensembl ENSG00000105397. Original Kegg Entry Description for “JAK1, JAK1A, JAK1B, JTK3”: Janus kinase 1 (EC:2.7.10.2) Description for “TYK2, JTK1”: tyrosine kinase 2 (EC:2.7.10.2)
- STAT: symbol qual_STAT; KEGG hsa:6772; KEGG hsa:6773; GeneID 6772; GeneID 6773; OMIM:600555; OMIM:600556; Ensembl ENSG00000115415; Ensembl ENSG00000170581. Original Kegg Entry Description for “STAT1, CANDF7, DKFZp686B04100, ISGF-3, STAT91”: signal transducer and activator of transcription 1, 91kDa Description for “STAT2, ISGF-3, MGC59816, P113, STAT113”: signal transducer and activator of transcription 2, 113kDa
- IRF9: symbol qual_IRF9; KEGG hsa:10379; GeneID 10379; OMIM:147574; Ensembl ENSG00000213928; UniProt Q00978 IRF9; hgnc HGNC:6131. Original Kegg Entry Description for “IRF9, IRF-9, ISGF3, ISGF3G, p48”: interferon regulatory factor 9
- SCARB1: symbol qual_SCARB1; KEGG hsa:949; GeneID 949; OMIM:601040; Ensembl ENSG00000073060; UniProt Q8WTV0 SCARB1; UniProt F8W8N0 SCARB1; hgnc HGNC:1664. Original Kegg Entry Description for “SCARB1, CD36L1, CLA-1, CLA1, HDLQTL6, MGC138242, SR-BI, SRB1”: scavenger receptor class B, member 1
- CD81: symbol qual_CD81; KEGG hsa:975; GeneID 975; OMIM:186845; Ensembl ENSG00000110651; UniProt P60033 CD81; hgnc HGNC:1701. Original Kegg Entry Description for “CD81, CVID6, S5.7, TAPA1, TSPAN28”: CD81 molecule
- CLDN: symbol qual_CLDN; KEGG hsa:10686; KEGG hsa:1364; KEGG hsa:1365; KEGG hsa:1366; KEGG hsa:137075; KEGG hsa:149461; KEGG hsa:23562; KEGG hsa:24146. Original Kegg Entry Description for “CLDN16, HOMG3, PCLN1”: claudin 16 Description for “CLDN4, CPE-R, CPER, CPETR, CPETR1, WBSCR8, hCPE-R”: claudin 4 Description for “CLDN3, C7orf1, CPE-R2, CPETR2, HRVP1, RVP1”: claudin 3 Description for “CLDN7, CEPTRL2, CLDN-7, CPETRL2, Hs.84359, claudin-1”: claudin 7 Description for “CLDN23, CLDNL, hCG1646163”: claudin 23 Description for “CLDN19, HOMG5”: claudin 19 Description for “CLDN14, DFNB29”: claudin 14 Description for “CLDN15, FLJ42715, MGC19536”: claudin 15 Description for “CLDN17, MGC126552, MGC126554”: claudin 17 Description for “CLDN20”: claudin 2
- OCLN: symbol qual_OCLN; KEGG hsa:100506658; GeneID 100506658; OMIM:602876; Ensembl ENSG00000197822; UniProt Q16625 OCLN; UniProt A8K3T2; UniProt D2DU64 OCLN; hgnc HGNC:8104. Original Kegg Entry Description for “OCLN, BLCPMG, FLJ08163, FLJ18079, FLJ77961, FLJ94056, MGC34277”: occludin (EC:2.1.1.67)
- SOCS3: symbol qual_SOCS3; KEGG hsa:9021; GeneID 9021; OMIM:604176; Ensembl ENSG00000184557; UniProt O14543 SOCS3; UniProt Q6FI39; hgnc HGNC:19391. Original Kegg Entry Description for “SOCS3, ATOD4, CIS3, Cish3, MGC71791, SOCS-3, SSI-3, SSI3”: suppressor of cytokine signaling 3
- RIG-I-like receptor signaling pathway: symbol qual_RIGIlike_receptor_signaling_pathway; KEGG hsa04622. Original Kegg Entry RIG-I-like receptor signaling pathway - Homo sapiens (human)
- Toll-like receptor signaling pathway: symbol qual_Tolllike_receptor_signaling_pathway; KEGG hsa04620. Original Kegg Entry Toll-like receptor signaling pathway - Homo sapiens (human)
- Jak-STAT signaling pathway: symbol qual_JakSTAT_signaling_pathway; KEGG hsa04630; GO:0007259. Original Kegg Entry Jak-STAT signaling pathway - Homo sapiens (human)
- PPP2: symbol qual_PPP2; KEGG hsa:5515; KEGG hsa:5516; KEGG hsa:5518; KEGG hsa:5519; KEGG hsa:5520; KEGG hsa:5521; KEGG hsa:5522; KEGG hsa:55844. Original Kegg Entry Description for “PPP2CA, PP2Ac, PP2CA, PP2Calpha, RP-C”: protein phosphatase 2, catalytic subunit, alpha isozyme (EC:3.1.3.16) Description for “PPP2CB, PP2Abeta, PP2CB”: protein phosphatase 2, catalytic subunit, beta isozyme (EC:3.1.3.16) Description for “PPP2R1A, MGC786, PP2A-Aalpha, PP2AAALPHA, PR65A”: protein phosphatase 2, regulatory subunit A, alpha (EC:3.1.3.16) Description for “PPP2R1B, MGC26454, PP2A-Abeta, PR65B”: protein phosphatase 2, regulatory subunit A, beta (EC:3.1.3.16) Description for “PPP2R2A, B55A, B55ALPHA, DKFZp686N05117, FLJ26613, FLJ41727, MGC52248, P
- PIAS: symbol qual_PIAS; KEGG hsa:10401; KEGG hsa:51588; KEGG hsa:8554; KEGG hsa:9063; GeneID 10401; GeneID 51588; GeneID 8554; GeneID 9063. Original Kegg Entry Description for “PIAS3, FLJ14651, ZMIZ5”: protein inhibitor of activated STAT, 3 Description for “PIAS4, FLJ12419, MGC35296, PIASY, Piasg, ZMIZ6”: protein inhibitor of activated STAT, 4 Description for “PIAS1, DDXBP1, GBP, GU/RH-II, MGC141878, MGC141879, ZMIZ3”: protein inhibitor of activated STAT, 1 Description for “PIAS2, ARIP3, DIP, MGC102682, MIZ, MIZ1, PIASX, PIASX-ALPHA, PIASX-BETA, SIZ2, ZMIZ4”: protein inhibitor of activated STAT, 2
- IL8: symbol qual_IL8; KEGG hsa:3576; GeneID 3576; OMIM:146930; Ensembl ENSG00000169429; UniProt P10145 CXCL8; hgnc HGNC:6025. Original Kegg Entry Description for “IL8, CXCL8, GCP-1, GCP1, LECT, LUCT, LYNAP, MDNCF, MONAP, NAF, NAP-1, NAP1”: interleukin 8
- Ca2+: symbol qual_Ca2; KEGG C00076; CHEBI:29108. Original Kegg Entry Calcium ion All given names: Calcium cation Ca2+ Calcium(2+) Calcium ion Formula: Ca
- H2O2: symbol qual_H2O2; KEGG C00027; CHEBI:16240. Original Kegg Entry Oxydol All given names: Hydrogen peroxide H2O2 Oxydol Formula: H2O2
- STAT3: symbol qual_STAT3; KEGG hsa:6774; GeneID 6774; OMIM:102582; Ensembl ENSG00000168610; UniProt P40763 STAT3; hgnc HGNC:11364. Original Kegg Entry Description for “STAT3, APRF, FLJ20882, HIES, MGC16063”: signal transducer and activator of transcription 3 (acute-phase response factor)
- Endocytosis: symbol qual_Endocytosis; KEGG hsa04144; GO:0006897. Original Kegg Entry Endocytosis - Homo sapiens (human)
- OAS: symbol qual_OAS; KEGG hsa:4938; KEGG hsa:4939; KEGG hsa:4940; GeneID 4938; GeneID 4939; GeneID 4940; OMIM:164350; OMIM:603350. Original Kegg Entry Description for “OAS1, IFI-4, OIAS, OIASI”: 2'-5'-oligoadenylate synthetase 1, 40/46kDa (EC:2.7.7.-) Description for “OAS2, MGC78578”: 2'-5'-oligoadenylate synthetase 2, 69/71kDa (EC:2.7.7.-) Description for “OAS3, MGC133260, p100”: 2'-5'-oligoadenylate synthetase 3, 100kDa
- RNASEL: symbol qual_RNASEL; KEGG hsa:6041; GeneID 6041; OMIM:180435; Ensembl ENSG00000135828; UniProt Q05823 RNASEL; UniProt Q5W0L2 RNASEL; hgnc HGNC:10050. Original Kegg Entry Description for “RNASEL, DKFZp781D08126, MGC104972, MGC133329, PRCA1, RNS4”: ribonuclease L (2',5'-oligoisoadenylate synthetase-dependent)
- EIF2AK: symbol qual_EIF2AK; KEGG hsa:27102; KEGG hsa:440275; KEGG hsa:5610; KEGG hsa:9451; GeneID 27102; GeneID 440275; GeneID 5610; GeneID 9451. Original Kegg Entry Description for “EIF2AK1, HCR, HRI, KIAA1369”: eukaryotic translation initiation factor 2-alpha kinase 1 (EC:2.7.11.1) Description for “EIF2AK4, GCN2, KIAA1338”: eukaryotic translation initiation factor 2 alpha kinase 4 (EC:2.7.11.1) Description for “EIF2AK2, EIF2AK1, MGC126524, PKR, PRKR”: eukaryotic translation initiation factor 2-alpha kinase 2 (EC:2.7.11.1 2.7.10.2) Description for “EIF2AK3, DKFZp781H1925, PEK, PERK, WRS”: eukaryotic translation initiation factor 2-alpha kinase 3 (EC:2.7.11.1)
- EIF2S1: symbol qual_EIF2S1; KEGG hsa:1965; GeneID 1965; OMIM:603907; Ensembl ENSG00000134001; UniProt P05198 EIF2S1; UniProt Q53XC0; hgnc HGNC:3265. Original Kegg Entry Description for “EIF2S1, EIF-2, EIF-2A, EIF-2alpha, EIF2, EIF2A”: eukaryotic translation initiation factor 2, subunit 1 alpha, 35kDa
- IRF1: symbol qual_IRF1; KEGG hsa:3659; GeneID 3659; OMIM:147575; Ensembl ENSG00000125347; UniProt P10914 IRF1; UniProt Q6FHN8; hgnc HGNC:6116. Original Kegg Entry Description for “IRF1, IRF-1, MAR”: interferon regulatory factor 1
- MAPK1: symbol qual_MAPK1; KEGG hsa:1432; KEGG hsa:5600; KEGG hsa:5603; KEGG hsa:6300; GeneID 1432; GeneID 5600; GeneID 5603; GeneID 6300. Original Kegg Entry Description for “MAPK14, CSBP, CSBP1, CSBP2, CSPB1, EXIP, Mxi2, PRKM14, PRKM15, RK, SAPK2A, p38, p38ALPHA”: mitogen-activated protein kinase 14 (EC:2.7.11.24) Description for “MAPK11, P38B, P38BETA2, PRKM11, SAPK2, SAPK2B, p38-2, p38Beta”: mitogen-activated protein kinase 11 (EC:2.7.11.24) Description for “MAPK13, MGC99536, PRKM13, SAPK4, p38delta”: mitogen-activated protein kinase 13 (EC:2.7.11.24) Description for “MAPK12, ERK3, ERK6, P38GAMMA, PRKM12, SAPK-3, SAPK3”: mitogen-activated protein kinase 12
- MAPK: symbol qual_MAPK; KEGG hsa:5594; KEGG hsa:5595; GeneID 5594; GeneID 5595; OMIM:176948; OMIM:601795; Ensembl ENSG00000100030; Ensembl ENSG00000102882. Original Kegg Entry Description for “MAPK1, ERK, ERK2, ERT1, MAPK2, P42MAPK, PRKM1, PRKM2, p38, p40, p41, p41mapk”: mitogen-activated protein kinase 1 Description for “MAPK3, ERK-1, ERK1, ERT2, HS44KDAP, HUMKER1A, MGC20180, P44ERK1, P44MAPK, PRKM3, p44-ERK1, p44-MAPK”: mitogen-activated protein kinase 3
- IFIT1: symbol qual_IFIT1; KEGG hsa:3434; KEGG hsa:439996; GeneID 3434; GeneID 439996; OMIM:147690; Ensembl ENSG00000185745; Ensembl ENSG00000204010; UniProt P09914 IFIT1. Original Kegg Entry Description for “IFIT1, C56, G10P1, GARG-16, IFI-56, IFI-56K, IFI56, IFIT-1, IFNAI1, ISG56, RNM561”: interferon-induced protein with tetratricopeptide repeats 1 Description for “IFIT1B, DKFZp781M1841, IFIT1L, bA149I23.6”: interferon-induced protein with tetratricopeptide repeats 1B
- EIF3E: symbol qual_EIF3E; KEGG hsa:3646; GeneID 3646; OMIM:602210; Ensembl ENSG00000104408; UniProt P60228 EIF3E; hgnc HGNC:3277. Original Kegg Entry Description for “EIF3E, EIF3-P48, EIF3S6, INT6, eIF3-p46”: eukaryotic translation initiation factor 3, subunit E
- EGFR: symbol qual_EGFR; KEGG hsa:1956; GeneID 1956; OMIM:131550; Ensembl ENSG00000146648; UniProt P00533 EGFR; hgnc HGNC:3236; EC 2.7.10.1. Original Kegg Entry Description for “EGFR, ERBB, ERBB1, HER1, PIG61, mENA”: epidermal growth factor receptor
- GRB2: symbol qual_GRB2; KEGG hsa:2885; GeneID 2885; OMIM:108355; Ensembl ENSG00000177885; UniProt P62993 GRB2; UniProt B0LPF3; hgnc HGNC:4566. Original Kegg Entry Description for “GRB2, ASH, EGFRBP-GRB2, Grb3-3, MST084, MSTP084, NCKAP2”: growth factor receptor-bound protein 2
- SOS: symbol qual_SOS; KEGG hsa:6654; KEGG hsa:6655; GeneID 6654; GeneID 6655; OMIM:182530; OMIM:601247; Ensembl ENSG00000115904; Ensembl ENSG00000100485. Original Kegg Entry Description for “SOS1, GF1, GGF1, GINGF, HGF, NS4”: son of sevenless homolog 1 (Drosophila) Description for “SOS2, FLJ25596”: son of sevenless homolog 2 (Drosophila)
- NRAS: symbol qual_NRAS; KEGG hsa:3265; KEGG hsa:3845; KEGG hsa:4893; GeneID 3265; GeneID 3845; GeneID 4893; OMIM:190020; OMIM:190070. Original Kegg Entry Description for “HRAS, C-BAS/HAS, C-H-RAS, C-HA-RAS1, CTLO, H-RASIDX, HAMSV, HRAS1, K-RAS, N-RAS, RASH1”: v-Ha-ras Harvey rat sarcoma viral oncogene homolog Description for “KRAS, C-K-RAS, K-RAS2A, K-RAS2B, K-RAS4A, K-RAS4B, KI-RAS, KRAS1, KRAS2, NS, NS3, RASK2”: v-Ki-ras2 Kirsten rat sarcoma viral oncogene homolog Description for “NRAS, ALPS4, N-ras, NRAS1, NS6”: neuroblastoma RAS viral (v-ras) oncogene homolog
- BRAF: symbol qual_BRAF; KEGG hsa:369; KEGG hsa:5894; KEGG hsa:673; GeneID 369; GeneID 5894; GeneID 673; OMIM:311010; OMIM:164760. Original Kegg Entry Description for “ARAF, A-RAF, ARAF1, PKS2, RAFA1”: v-raf murine sarcoma 3611 viral oncogene homolog (EC:2.7.11.1) Description for “RAF1, CRAF, NS5, Raf-1, c-Raf”: v-raf-1 murine leukemia viral oncogene homolog 1 Description for “BRAF, B-RAF1, BRAF1, FLJ95109, MGC126806, MGC138284, NS7, RAFB1”: v-raf murine sarcoma viral oncogene homolog B1 (EC:2.7.11.1)
- PIK3: symbol qual_PIK3; KEGG hsa:23533; KEGG hsa:5290; KEGG hsa:5291; KEGG hsa:5293; KEGG hsa:5294; KEGG hsa:5295; KEGG hsa:5296; KEGG hsa:8503. Original Kegg Entry Description for “PIK3R5, F730038I15Rik, FLJ26116, FOAP-2, P101-PI3K, p101”: phosphoinositide-3-kinase, regulatory subunit 5 Description for “PIK3CA, MGC142161, MGC142163, PI3K, p110-alpha”: phosphoinositide-3-kinase, catalytic, alpha polypeptide Description for “PIK3CB, DKFZp779K1237, MGC133043, P110BETA, PI3K, PI3KBETA, PIK3C1”: phosphoinositide-3-kinase, catalytic, beta polypeptide (EC:2.7.1.153) Description for “PIK3CD, P110DELTA, PI3K, p110D”: phosphoinositide-3-kinase, catalytic, delta polypeptide (EC:2.7.1.153) Description for “PIK3CG, PI3CG, PI3K, PI3Kgamma, PIK3”: p
- AKT: symbol qual_AKT; KEGG hsa:10000; KEGG hsa:207; KEGG hsa:208; GeneID 10000; GeneID 207; GeneID 208; OMIM:611223; OMIM:164730. Original Kegg Entry Description for “AKT3, DKFZp434N0250, PKB-GAMMA, PKBG, PRKBG, RAC-PK-gamma, RAC-gamma, STK-2”: v-akt murine thymoma viral oncogene homolog 3 (protein kinase B, gamma) (EC:2.7.11.1) Description for “AKT1, AKT, MGC99656, PKB, PKB-ALPHA, PRKBA, RAC, RAC-ALPHA”: v-akt murine thymoma viral oncogene homolog 1 Description for “AKT2, PKBB, PKBBETA, PRKBB, RAC-BETA”: v-akt murine thymoma viral oncogene homolog 2
- GSK3B: symbol qual_GSK3B; KEGG hsa:2932; GeneID 2932; OMIM:605004; Ensembl ENSG00000082701; UniProt P49841 GSK3B; UniProt Q6FI27; hgnc HGNC:4617; EC 2.7.11.26. Original Kegg Entry Description for “GSK3B”: glycogen synthase kinase 3 beta
- EGF: symbol qual_EGF; KEGG hsa:1950; GeneID 1950; OMIM:131530; Ensembl ENSG00000138798; UniProt P01133 EGF; UniProt E7EVD2 EGF; hgnc HGNC:3229. Original Kegg Entry Description for “EGF, HOMG4, URG”: epidermal growth factor
- MAPK signaling pathway: symbol qual_MAPK_signaling_pathway; KEGG hsa04010. Original Kegg Entry MAPK signaling pathway - Homo sapiens (human)
- TP53: symbol qual_TP53; KEGG hsa:7157; GeneID 7157; OMIM:191170; Ensembl ENSG00000141510; UniProt P04637 TP53; UniProt Q53GA5; hgnc HGNC:11998. Original Kegg Entry Description for “TP53, FLJ92943, LFS1, P53, TRP53”: tumor protein p53
- CDKN1A: symbol qual_CDKN1A; KEGG hsa:1026; GeneID 1026; OMIM:116899; Ensembl ENSG00000124762; UniProt P38936 CDKN1A; UniProt Q6FI05 CDKN1A; hgnc HGNC:1784. Original Kegg Entry Description for “CDKN1A, CAP20, CDKN1, CIP1, MDA-6, P21, SDI1, WAF1, p21CIP1”: cyclin-dependent kinase inhibitor 1A (p21, Cip1)
- MAPK: symbol qual_MAPK_1; KEGG hsa:5599; KEGG hsa:5601; KEGG hsa:5602; GeneID 5599; GeneID 5601; GeneID 5602; OMIM:601158; OMIM:602896. Original Kegg Entry Description for “MAPK8, JNK, JNK1, JNK1A2, JNK21B1/2, PRKM8, SAPK1”: mitogen-activated protein kinase 8 Description for “MAPK9, JNK-55, JNK2, JNK2A, JNK2ALPHA, JNK2B, JNK2BETA, PRKM9, SAPK, p54a, p54aSAPK”: mitogen-activated protein kinase 9 (EC:2.7.11.24) Description for “MAPK10, FLJ12099, FLJ33785, JNK3, JNK3A, MGC50974, PRKM10, p493F12, p54bSAPK”: mitogen-activated protein kinase 10 (EC:2.7.11.24)
- TNF: symbol qual_TNF; KEGG hsa:7124; GeneID 7124; OMIM:191160; Ensembl ENSG00000232810; UniProt P01375 TNF; UniProt C1K3N5; UniProt Q5STB3; hgnc HGNC:11892. Original Kegg Entry Description for “TNF, DIF, TNF-alpha, TNFA, TNFSF2”: tumor necrosis factor
- TNFRSF1A: symbol qual_TNFRSF1A; KEGG hsa:7132; GeneID 7132; OMIM:191190; Ensembl ENSG00000067182; UniProt P19438 TNFRSF1A; hgnc HGNC:11916. Original Kegg Entry Description for “TNFRSF1A, CD120a, FPF, MGC19588, TBP1, TNF-R, TNF-R-I, TNF-R55, TNFAR, TNFR1, TNFR55, TNFR60, p55, p55-R, p60”: tumor necrosis factor receptor superfamily, member 1A
- TRADD: symbol qual_TRADD; KEGG hsa:8717; GeneID 8717; OMIM:603500; Ensembl ENSG00000102871; UniProt Q15628 TRADD; hgnc HGNC:12030. Original Kegg Entry Description for “TRADD, Hs.89862, MGC11078”: TNFRSF1A-associated via death domain
- TRAF2: symbol qual_TRAF2; KEGG hsa:7186; GeneID 7186; OMIM:601895; Ensembl ENSG00000127191; UniProt Q12933 TRAF2; hgnc HGNC:12032. Original Kegg Entry Description for “TRAF2, MGC:45012, TRAP, TRAP3”: TNF receptor-associated factor 2
- PSME3: symbol qual_PSME3; KEGG hsa:10197; GeneID 10197; OMIM:605129; Ensembl ENSG00000131467; UniProt P61289 PSME3; hgnc HGNC:9570. Original Kegg Entry Description for “PSME3, Ki, PA28-gamma, PA28G, REG-GAMMA”: proteasome (prosome, macropain) activator subunit 3 (PA28 gamma; Ki)
- RXRA: symbol qual_RXRA; KEGG hsa:6256; GeneID 6256; OMIM:180245; Ensembl ENSG00000186350; UniProt P19793 RXRA; UniProt F1D8Q5; UniProt Q6P3U7; hgnc HGNC:10477. Original Kegg Entry Description for “RXRA, FLJ00280, FLJ00318, FLJ16020, FLJ16733, MGC102720, NR2B1”: retinoid X receptor, alpha
- NR1H3: symbol qual_NR1H3; KEGG hsa:10062; GeneID 10062; OMIM:602423; Ensembl ENSG00000025434; UniProt Q13133 NR1H3; UniProt Q8IW13 NR1H3; UniProt B4DXU5; UniProt F1D8N1. Original Kegg Entry Description for “NR1H3, LXR-a, LXRA, RLD-1”: nuclear receptor subfamily 1, group H, member 3
- LDLR: symbol qual_LDLR; KEGG hsa:3949; GeneID 3949; OMIM:606945; Ensembl ENSG00000130164; UniProt P01130 LDLR; UniProt Q59FQ1 LDLR; UniProt B4DTQ3 LDLR; UniProt B4DR00 LDLR. Original Kegg Entry Description for “LDLR, FH, FHC, LDLCQ2”: low density lipoprotein receptor
- Apoptosis: symbol qual_Apoptosis; KEGG hsa04210; GO:0006915. Original Kegg Entry Apoptosis - Homo sapiens (human)
- Phosphatidylinositol-3,4,5-trisphosphate: symbol qual_Phosphatidylinositol345trisphosphate; KEGG C05981; CHEBI:16618. Original Kegg Entry 1,2-Diacyl-sn-glycero-3-phospho-(1'-myo-inositol-3',4',5'-bisphosphate) All given names: Phosphatidylinositol-3,4,5-trisphosphate 1-Phosphatidyl-1D-myo-inositol 3,4,5-trisphosphate 1,2-Diacyl-sn-glycero-3-phospho-(1'-myo-inositol-3',4',5'-bisphosphate) Formula: C11H20O22P4R2
- PDK1: symbol qual_PDK1; KEGG hsa:5163; GeneID 5163; OMIM:602524; Ensembl ENSG00000152256; UniProt Q15118 PDK1; hgnc HGNC:8809; EC 2.7.11.2. Original Kegg Entry Description for “PDK1”: pyruvate dehydrogenase kinase, isozyme 1 (EC:2.7.11.2)
- BAD: symbol qual_BAD; KEGG hsa:572; GeneID 572; OMIM:603167; Ensembl ENSG00000002330; UniProt Q92934 BAD; UniProt Q6FH21 BAD; hgnc HGNC:936. Original Kegg Entry Description for “BAD, BBC2, BCL2L8”: BCL2-associated agonist of cell death
- PPARA: symbol qual_PPARA; KEGG hsa:5465; GeneID 5465; OMIM:170998; Ensembl ENSG00000186951; UniProt Q07869 PPARA; UniProt F1D8S4; hgnc HGNC:9232. Original Kegg Entry Description for “PPARA, MGC2237, MGC2452, NR1C1, PPAR, PPARalpha, hPPAR”: peroxisome proliferator-activated receptor alpha
- PPAR signaling pathway: symbol qual_PPAR_signaling_pathway; KEGG hsa03320. Original Kegg Entry PPAR signaling pathway - Homo sapiens (human)
- NS5A: symbol qual_NS5A; KEGG C18292. Original Kegg Entry NS5A All given names: Non-structural protein 5A NS5A
- Serine protease NS3: symbol qual_Serine_protease_NS3; KEGG C18290. Original Kegg Entry Serine protease NS3
- NS4A: symbol qual_NS4A; KEGG C18290; KEGG C18291. Original Kegg Entry Serine protease NS3 NS4A All given names: Non-structural protein 4A NS4A
- Core protein: symbol qual_Core_protein; KEGG C18288. Original Kegg Entry Capsid protein C All given names: Core protein Capsid protein C
- NS1: symbol qual_NS1; KEGG C18289. Original Kegg Entry NS1 All given names: Envelope glycoprotein E2 NS1
- Cell adhesion molecules (CAMs): symbol qual_Cell_adhesion_molecules_CAMs; KEGG hsa04514; GO:0050839. Original Kegg Entry Cell adhesion molecules (CAMs) - Homo sapiens (human)
- undefined: symbol qual_undefined; KEGG hsa:7189; KEGG hsa:8737. Original Kegg Entry This species is a group, consisting of 2 components: TRAF6 RIPK1

Logical rules
- MAVS: 
   inputs: DDX58 (activates)
- TRAF3: 
   inputs: MAVS (regulates)
- TICAM1: 
   inputs: TLR3 (activates)
- TRAF3: 
   inputs: TICAM1 (activates)
- undefined: 
   inputs: TICAM1 (activates)
- NFKBIA: 
   inputs: IKBKG (activates)
- RELA: 
   inputs: NFKBIA (regulates)
- NFKBIA: 
   inputs: EIF2AK (activates)
- IRF1: 
   inputs: EIF2AK (activates)
- EIF2S1: 
   inputs: EIF2AK (activates)
- EIF3E: 
   inputs: IFIT1 (inhibits)
- undefined: 
   inputs: IFN (activates)
- TYK2: 
   inputs: undefined (regulates)
- STAT: 
   inputs: TYK2 (activates)
- IRF9: 
   inputs: STAT (regulates)
- TYK2: 
   inputs: SOCS3 (regulates)
- STAT: 
   inputs: PPP2 (inhibits)
- STAT: 
   inputs: PIAS (inhibits)
- EGFR: 
   inputs: EGF (activates)
- GRB2: 
   inputs: EGFR (regulates)
- SOS: 
   inputs: GRB2 (regulates)
- NRAS: 
   inputs: SOS (activates)
- BRAF: 
   inputs: NRAS (activates)
- MAPK (qual_MAPK): 
   inputs: BRAF (activates)
- MAPK (qual_MAPK_1): 
   inputs: BRAF (activates)
- MAPK1: 
   inputs: BRAF (activates)
- MAPK1: 
   inputs: EIF2AK (activates)
- PDK1: 
   inputs: PIK3 (activates)
- AKT: 
   inputs: PDK1 (activates)
- GSK3B: 
   inputs: AKT (inhibits)
- BAD: 
   inputs: AKT (inhibits)
- CDKN1A: 
   inputs: AKT (inhibits)
- CDKN1A: 
   inputs: TP53 (activates)
- TNFRSF1A: 
   inputs: TNF (activates)
- undefined: 
   inputs: TNFRSF1A (regulates)
- RELA: 
   inputs: NFKBIA (regulates)
- STAT3: 
   inputs: H2O2 (activates)
- NFKBIA: 
   inputs: undefined (activates)
- undefined: 
   inputs: MAVS (activates)
- undefined: 
   inputs: TRAF3 (activates)
- undefined: 
   inputs: TRAF6 (activates)
- IRF: 
   inputs: undefined (activates)